MNXR103674: RE2440

Reaction: CO2 (MNXM13) + 2 N-acetyl-5-methoxykynuramine (MNXM19566) + H(+) (MNXM1) + formate (MNXM39) = 2 N-gamma-Acetyl-N-2-Formyl-5-Methoxykynurenamine (MNXM730865) + H2O2 (MNXM732620)
Mass and charge balanced.

The same reaction in each source database:
- BiGG RE2440C (RE2440): CO2 CO2 + Formate + H+ + 2 N-acetyl-5-methoxykynuramine = Hydrogen peroxide + 2 Formyl-N-acetyl-5-methoxykynurenamine
- VMH RE2440C: Hydrogen peroxide + 2 Formyl-N-acetyl-5-methoxykynurenamine => h + Carbon dioxide + Formate + 2 N-acetyl-5-methoxykynuramine
